EC 3.2.2.8: ribosylpyrimidine nucleosidase

Reaction catalysed:
- a pyrimidine ribonucleoside + H2O = a pyrimidine nucleobase + D-ribose
Other names: N-ribosylpyrimidine nucleosidase; N-ribosylpyrimidine ribohydrolase; nucleoside ribohydrolase; pyrimidine nucleosidase
Comments:
- Also hydrolyzes purine D-ribonucleosides, more slowly.
- 2'-, 3'- and 5'-deoxynucleosides are not substrates.
Class: Hydrolases (EC 3.-.-.-) > Glycosylases (EC 3.2.-.-) > Hydrolyzing N-glycosyl compounds (EC 3.2.2.-)
Rhea reactions: uridine + H2O = D-ribose + uracil (RHEA:15577); cytidine + H2O = cytosine + D-ribose (RHEA:27958); a pyrimidine ribonucleoside + H2O = a pyrimidine nucleobase + D-ribose (RHEA:56816)
Cofactors recorded on its proteins: Ca(2+) (27)
Pathways recorded on its proteins:
- Purine metabolism; purine nucleoside salvage (1)

Swiss-Prot proteins (29 in 29 organisms):
- Caenorhabditis elegans: Y43F8C.13 (Q9XWN7)
- Dictyostelium discoideum (Social amoeba): iunH (Q7KWM9)
- Escherichia coli (strain 55989 / EAEC): rihB (B7LAI5)
- Escherichia coli (strain ATCC 8739 / DSM 1576 / NBRC 3972 / NCIMB 8545 / WDCM 00012 / Crooks): rihB (B1IYA8)
- Escherichia coli (strain K12 / DH10B): rihB (B1X860)
- Escherichia coli (strain K12 / MC4100 / BW2952): rihB (C4ZU12)
- Escherichia coli (strain K12): rihB (P33022)
- Escherichia coli (strain SE11): rihB (B6I8L3)
- Escherichia coli (strain SMS-3-5 / SECEC): rihB (B1LKQ9)
- Escherichia coli (strain UTI89 / UPEC): rihB (Q1R9R0)
- Escherichia coli O127:H6 (strain E2348/69 / EPEC): rihB (B7UFH8)
- Escherichia coli O139:H28 (strain E24377A / ETEC): rihB (A7ZNY5)
- Escherichia coli O157:H7: rihB (Q8XE94)
- Escherichia coli O157:H7 (strain EC4115 / EHEC): rihB (B5YWV3)
- Escherichia coli O17:K52:H18 (strain UMN026 / ExPEC): rihB (B7N5C5)
- Escherichia coli O1:K1 / APEC: rihB (A1AD20)
- Escherichia coli O45:K1 (strain S88 / ExPEC): rihB (B7MF76)
- Escherichia coli O6:H1 (strain CFT073 / ATCC 700928 / UPEC): rihB (Q8FFT8)
- Escherichia coli O6:K15:H31 (strain 536 / UPEC): rihB (Q0TFS8)
- Escherichia coli O7:K1 (strain IAI39 / ExPEC): rihB (B7NMX6)
- Escherichia coli O8 (strain IAI1): rihB (B7M510)
- Escherichia coli O81 (strain ED1a): rihB (B7MX26)
- Escherichia coli O9:H4 (strain HS): rihB (A8A225)
- Escherichia fergusonii (strain ATCC 35469 / DSM 13698 / CCUG 18766 / IAM 14443 / JCM 21226 / LMG 7866 / NBRC 102419 / NCTC 12128 / CDC 0568-73): rihB (B7LVC3)
- Shigella boydii serotype 4 (strain Sb227): rihB (Q31YW9)
- Shigella dysenteriae serotype 1 (strain Sd197): rihB (Q32ER0)
- Shigella flexneri: rihB (Q83KF1)
- Shigella flexneri serotype 5b (strain 8401): rihB (Q0T2W2)
- Shigella sonnei (strain Ss046): rihB (Q3Z044)
